Pathway figure: Harnessing the Activation of RIG-I Like Receptors to Inhibit Glioblastoma Tumorigenesis
Paper: Harnessing the Activation of RIG-I Like Receptors to Inhibit Glioblastoma Tumorigenesis. Francesca Bufalieri, et al. Front Mol Neurosci. 2021;14:710171. PMC8295747, F2
Candidate Homo sapiens genes, from OCR of the figure and alias matching: CTD, MAVS, TBK1, IRF1, IRF3, IRF7, CASP3

Caption: RLRs signaling pathway activation. Upon binding of immunostimulatory RNAs, RLRs undergo conformational changes leading them to an active state. These events are tightly regulated by ubiquitylation and phosphorylation processes (not shown for simplicity) and by the action of LGP2, which stimulates MDA5 and inhibits RIG-I. The activation of RIG-I and MDA5 induces the exposition of their CARDs for the interaction with MAVS. MAVS is located on mitochondria, mitochondrial-associated membranes (MAM), and peroxisomes and transduces the signal to TANK-binding kinase 1 (TANK1) and IkB Kinase ε (IKKε). Subsequently, the interferon regulatory factors 1, 3, and 7 (IRF1, 3, and 7) are activated together with the transcription factor nuclear factor-κB (NF-κB), leading to the expression of type I interferon (IFN) and other genes, such as IFN-stimulated genes (ISGs). In addition, activated MAVS promotes intrinsic/mitochondrial apoptosis through the expression of the pro-apoptotic genes Noxa and Puma, whose encoded proteins finally induce the cleavage of the caspases 3, 7, and 9 into the active forms. Overall, these molecular events stimulate anticancer immune response and lead to cancer cell apoptosis.
